Reaction: 1-18:2(9Z,12Z)-2-lysophosphatidylethanolamine (MNXM1091656) + Triacylglycerol (18:1(9Z)/16:1(9Z)/18:1(9Z)) (MNXM1094217) = Phosphatidylethanolamine(18:2(9Z,12Z)/18:1(9Z)) (MNXM1093892) + 1,2-Diacyl-sn-glycerol (1-(9Z)-octadecenoyl,2-(9Z)-hexadecenoyl, 18:1(9Z)/16:1(9Z)) (MNXM147343)
Not balanced or not checked.
Compounds:
- 1-18:2(9Z,12Z)-2-lysophosphatidylethanolamine (MNXM1091656; biggM:1agpe182)
- Triacylglycerol (18:1(9Z)/16:1(9Z)/18:1(9Z)) (MNXM1094217; biggM:tag1819Z1619Z1819Z)
- Phosphatidylethanolamine(18:2(9Z,12Z)/18:1(9Z)) (MNXM1093892; biggM:pe182n61819Z)
- 1,2-Diacyl-sn-glycerol (1-(9Z)-octadecenoyl,2-(9Z)-hexadecenoyl, 18:1(9Z)/16:1(9Z)) (MNXM147343; biggM:12dgr1819Z1619Z)

The same reaction in each source database:
- BiGG: 1-18:2(9Z,12Z)-2-lysophosphatidylethanolamine + Triacylglycerol (18:1(9Z)/16:1(9Z)/18:1(9Z)) = 1,2-Diacyl-sn-glycerol (1-(9Z)-octadecenoyl,2-(9Z)-hexadecenoyl, 18:1(9Z)/16:1(9Z)) + Phosphatidylethanolamine(18:2(9Z,12Z)/18:1(9Z))

Names: Phospholipid: diacylglycerol acyltransferase (18:1(9Z)/16:1(9Z)/18:1(9Z))

Source identifiers: BiGG PLDAGAT_OLE_HDE_OLE_PE_16_c
MetaNetX MNXR161834
